Reaction: isopropenylmethyloxepan-2-one lactonohydrolase
KEGG reaction R06391

Equation
(3S,6R)-6-Isopropenyl-3-methyl-2-oxo-oxepanone + H2O <=> (5R)-6-Hydroxy-5-isopropenyl-2-methylhexanoate

Compounds
  H2O (C00001, H2O)
  (3S,6R)-6-Isopropenyl-3-methyl-2-oxo-oxepanone (C11403, C10H16O2)
  (5R)-6-Hydroxy-5-isopropenyl-2-methylhexanoate (C11406, C10H18O3)

Substrate-product pairs
  (3S,6R)-6-Isopropenyl-3-methyl-2-oxo-oxepanone / (5R)-6-Hydroxy-5-isopropenyl-2-methylhexanoate (RC00713)

Pathways
  Limonene degradation (map00903)

Enzymes
  monoterpene epsilon-lactone hydrolase (EC 3.1.1.83)

Orthologs
  epsilon-lactone hydrolase (mlhB, chnC, K14731)
